Relations of Homo sapiens DCUN1D3 in Comparative Toxicogenomics Database, through Pathway Commons
Pathway Commons computed the links between genes from records about chemicals. Many just mean that two genes share a chemical or a treatment in the cited papers.

DCUN1D3 has its expression controlled by INS [PMID 28628672]; PPARA [PMID 19710929].
DCUN1D3 has its state changed by ABCC1 [PMID 12018890, 23052202, 26598702]; AQP9 [PMID 15336539, 16968895, 19100828, 23563754, 25953102, 26598702]; CSF3 [PMID 22940758, 26598702]; SLC2A1 [PMID 17064664, 26598702].
DCUN1D3 is affected by 2-methylcholine [PMID 21179406]; 3-isobutyl-1-methyl-7H-xanthine [PMID 28628672]; 4,4'-sulfonyldiphenol [PMID 31601247]; Arsenic Trioxide [PMID 26598702]; CGP 52608 [PMID 28238834]; FR900359 [PMID 37730182]; Lactic Acid [PMID 30851411]; N(alpha)-methyl-L-tryptophan [PMID 31054353]; Resveratrol [PMID 23557933]; S-(1,2-dichlorovinyl)-L-cysteine [PMID 35811015]; acrylamide [PMID 32763439]; aflatoxin B1 [PMID 20106945]; aristolochic acid A [PMID 33212167]; atrazine [PMID 22378314]; benzo[a]pyrene [PMID 20106945, 21632981, 22610609, 27901495, 30157460, 32234424]; bisphenol A [PMID 28628672]; cadmium atom [PMID 35301059]; cobalt dichloride [PMID 22941251]; copper(II) sulfate [PMID 19549813]; cyclosporin A [PMID 20106945]; dexamethasone [PMID 25047013, 28628672]; ethyl methanesulfonate [PMID 23649840]; formaldehyde [PMID 23649840]; hydroquinone [PMID 31256213]; indometacin [PMID 28628672].
DCUN1D3 is affected by methyl methanesulfonate [PMID 23649840]; paracetamol [PMID 29067470]; pirinixic acid [PMID 19710929]; temozolomide [PMID 31758290]; urethane [PMID 28818685]; valproic acid [PMID 29154799].
DCUN1D3 is in a complex with RORA.